Strategy and mechanism for oncolytic gene therapy
Gene therapy for malignant glioma. Hidehiro Okura, et al. Mol Cell Ther. 2014;2:21. PMC4451964, F2

Strategy and mechanism for oncolytic gene therapy. (A); Oncolytic gene therapy employs replication-competent virus vectors capable of selective replication in target tumor cells. Spreading to new adjacent progeny cells occurs as the host cell is lysed and progeny virus is released. (B); Most viruses can replicate poorly in normal cells by a defense mechanism as follows. In response to viral infection, Protein Kinase R (PKR) in the host cells shut off protein synthesis by which PKR dimerizes and is inactivated by autophosphorylation resulting in the conversion of eukaryotic initiation factor-2 alpha (EIF-2α) into its inactive state following phosphorylation, which is required for translation initiation. Consequently, translation is arrested in the infected host cells as an anti-viral protective mechanism. However, the ICP34.5 in HSV-1 can overcome this defense by recruiting protein phosphatase-1α to dephosphorylate EIF-2α allowing protein synthesis to proceed. Therefore, when a deletion of γ34.5 gene is engineered, the HSV-1 mutant can no longer successfully proliferate in non-replicating cells. HSV-1 lacking ICP34.5 activity can only infect cells with defective PKR pathway. In tumor cells, PKR autophosphorylation is blocked due to Ras activation, permitting replication of viruses lacking the γ34.5 gene in tumor cells with hyper-activated Ras.

Candidate Homo sapiens genes, from OCR of the figure and alias matching: NRAS, EIF2AK2, KRAS, HRAS, PPP1CA
